Osmoregulated periplasmic glucan (OPG) biosynthesis in Escherichia coli O139:H28 (strain E24377A / ETEC)

Class: Glycan metabolism

Member: Phosphoglycerol transferase I, gene mdoB (EcE24377A_4952), UniProt A7ZVP9, EC 2.7.8.20
  a phosphatidylglycerol + a membrane-derived-oligosaccharide D-glucose = a 1,2-diacyl-sn-glycerol + a membrane-derived-oligosaccharide 6-(glycerophospho)-D-glucose.
  Location: Cell inner membrane; Multi-pass membrane protein
  Function: Transfers a phosphoglycerol residue from phosphatidylglycerol to the membrane-bound nascent glucan backbones.
  Evidence for the pathway: by sequence model
Member: Glucans biosynthesis protein C, gene mdoC (EcE24377A_1167), UniProt A7ZKF0, EC 2.1.-.-
  Location: Cell membrane; Multi-pass membrane protein
  Function: Necessary for the succinyl substitution of periplasmic glucans. Could catalyze the transfer of succinyl residues from the cytoplasmic side of the membrane to the nascent glucan backbones on the periplasmic side of the membrane.
  Evidence for the pathway: by sequence model
Member: Glucans biosynthesis protein D, gene mdoD (EcE24377A_1603), UniProt A7ZLL8
  Location: Periplasm
  Function: Probably involved in the control of the structural glucose backbone of osmoregulated periplasmic glucans (OPGs).
  Evidence for the pathway: by sequence model
Member: Glucans biosynthesis protein G, gene mdoG (EcE24377A_1169), UniProt A7ZKF2
  Location: Periplasm
  Function: Involved in the biosynthesis of osmoregulated periplasmic glucans (OPGs).
  Evidence for the pathway: by sequence model
